spermidine biosynthesis I

Organism: Saccharomyces cerevisiae S288C
Source: YeastCyc 27.5

Reaction steps:
1. S-adenosyl-L-methionine + H+ => CO2 + S-adenosyl 3-(methylthio)propylamine (EC 4.1.1.50; SAMDECARB-RXN)
   enzyme: S-adenosylmethionine decarboxylase, encoded by SPE2 (YOL052C); activated by putrescine; inhibited by methylglyoxalbis(guanylhydrazone), brocresine, S-adenosyl 3-(methylthio)propylamine (competitive), semicarbazide; Km S-adenosyl-L-methionine 90 µM; evidence: experimental, PMID 11526206, 1108876, 2266128, 7929015
2. putrescine + S-adenosyl 3-(methylthio)propylamine => H+ + spermidine + S-methyl-5'-thioadenosine (EC 2.5.1.16; SPERMIDINESYN-RXN)
   enzyme: spermidine synthase, encoded by SPE3 (YPR069C); evidence: experimental, PMID 9725830, 9073064

Genes (2): SPE2, SPE3

Identifier: BSUBPOLYAMSYN-PWY
Synonyms: arginine degradation to spermidine; spermidine biosynthesis
Pathway class: Spermidine Biosynthesis
Linked pathways: S-adenosyl-L-methionine -> S-adenosyl-L-methionine biosynthesis; spermidine -> spermine and methylthioadenosine biosynthesis; putrescine -> putrescine biosynthesis III
Evidence: experimental
References: PMID 9073064, 11526206

Summary:
The polyamines (the most common of which are putrescine, spermidine, and spermine) are a group of positively charged organic polycations that are involved in any biological processes, including binding to nucleic acids, stabilizing membranes, and stimulating several enzymes [PMID 3157043, 4873311, 1409623, 2185470]. While it is clear that polyamines are essential for normal cell growth, we still do not fully understand their specific molecular functions in vivo [PMID 3157043]. putrescine and spermidine are found in all life forms, and spermine is found mostly in eukaryotes.

Putrescine can be formed either directly from L-ornithine by ornithine decarboxylase (ODC) (see putrescine biosynthesis III) or indirectly from L-arginine by arginine decarboxylase (ADC) (see putrescine biosynthesis I and putrescine biosynthesis II). While the ODC pathway was considered the only mammalian pathway for polyamine biosynthesis, recently the presence of the ADC pathway in mammals has been demonstrated [PMID 11804860, 14738999]. In higher plants the presence of both pathways has been known for some time [PMID 11537482]. In bacteria, both pathways are common, and are often found side by side in the same organism [PMID 3157043]. In the hyperthermophilic archaeon Thermococcus kodakarensis both this pathway and pathway spermidine biosynthesis III may lead to the synthesis of longer chain polyamines, with the latter pathway being the main route [PMID 20675472].

In Saccharomyces cerevisiae the pathway is realized via the ODC pathway. Spermidine is formed by spermidine synthase which has been characterized through the complementation of a mutant strain (Δspe3). It has been demonstrated that spermidine was absolutely necessary for such mutants to restore wild-type growth and sporulation [PMID 9073064]. The null mutant Δspe3 accumulates putrescine which is an activator of S-adenosylmethionine decarboxylase providing the propylamine moiety necessary to form spermidine [PMID 11526206]. The formed other product of the reaction S-adenosyl 3-(methylthio)propylamine is not only a strong competitive inhibitor for the S-adenosylmethionine decarboxylase but is poisonous for yeast when accumulating in Δspe3 mutants [PMID 9073064].

Spermidine is formed by the addition of a propylamine moiety to putrescine, catalyzed by an aminopropyltransferase termed spermidine synthase. The source of the propylamine group is decarboxylated S-adenosyl-L-methionine (S-adenosyl 3-(methylthio)propylamine) which is produced by the action of the pyruvoyl-containing enzyme S-adenosylmethionine decarboxylase. The other product of the aminopropyltransferase reaction is S-methyl-5'-thioadenosine (MTA), which is recycled back to L-methionine.
